A KEGG ortholog group

## Functional classification
  KEGG Orthology (KO) > Brite Hierarchies > Protein families: genetic information processing > Chaperones and folding catalysts
  Chaperones and folding catalysts > Protein folding catalysts > Protein disulfide isomerase

Name of this ortholog: putative thioredoxin
KEGG ortholog K05838
Symbol: ybbN

## Genes in model organisms
  Escherichia coli K-12 MG1655: cnoX
  Mycobacterium tuberculosis H37Rv: Rv1324
  Pseudomonas aeruginosa PAO1: PA4061

## Cross-references
  COG: COG3118

## References
  Kthiri F et al. The thioredoxin homolog YbbN functions as a chaperone rather than as an oxidoreductase. Biochem Biophys Res Commun 374:668-72 (2008) doi:10.1016/j.bbrc.2008.07.080
